Ortholog: lectin, mannose-binding 1-like
KEGG ortholog K10081
Symbol: LMAN1L, ERGL

Pathways:
- Protein processing in endoplasmic reticulum (map04141)

Functional classification:
- KEGG Orthology (KO) > Brite Hierarchies > Protein families: signaling and cellular processes > Lectins
- Lectins > L-type lectins

Genes in model organisms:
- Homo sapiens (human): LMAN1L
- Mus musculus (house mouse): Lman1l
- Rattus norvegicus (rat): Lman1l

References:
- Nyfeler B et al. Identification of ERGIC-53 as an intracellular transport receptor of alpha1-antitrypsin. J Cell Biol 180:705-12 (2008) doi:10.1083/jcb.200709100
